A human signalling or metabolic network element (an asterisk marks a variant)

Definition
AMBRA1 -> PINK1 -> (PRKN,ARIH1,SIAH1,HUWE1) -> Outer_membrane_protein == (SQSTM1,OPTN,NDP52,TAX1BP1,NBR1) == LC3-II

Steps
1) AMBRA1 activates PINK1.
2) PINK1 activates (PRKN,ARIH1,SIAH1,HUWE1).
3) (PRKN,ARIH1,SIAH1,HUWE1) activates Outer_membrane_protein (MFN1, MFN2, RHOT1, RHOT2, CISD1, CISD2, FAF2, FKBP8, TOMM70, HK1).
4) Outer_membrane_protein forms a complex with (SQSTM1,OPTN,NDP52,TAX1BP1,NBR1) (SQSTM1, OPTN, CALCOCO2, TAX1BP1, NBR1).
5) (SQSTM1,OPTN,NDP52,TAX1BP1,NBR1) forms a complex with LC3-II ((MAP1LC3A, MAP1LC3B, MAP1LC3B2, MAP1LC3C)+Phosphatidylethanolamine).

Metabolites
  Phosphatidylethanolamine (C00350)

Genes
  AMBRA1; autophagy and beclin 1 regulator 1 (GeneID 55626)
  PINK1; PTEN induced kinase 1 (GeneID 65018)
  PRKN; parkin RBR E3 ubiquitin protein ligase (GeneID 5071)
  ARIH1; ariadne RBR E3 ubiquitin protein ligase 1 (GeneID 25820)
  SIAH1; siah E3 ubiquitin protein ligase 1 (GeneID 6477)
  HUWE1; HECT, UBA and WWE domain containing E3 ubiquitin protein ligase 1 (GeneID 10075)
  MFN1; mitofusin 1 (GeneID 55669)
  MFN2; mitofusin 2 (GeneID 9927)
  RHOT1; ras homolog family member T1 (GeneID 55288)
  RHOT2; ras homolog family member T2 (GeneID 89941)
  CISD1; CDGSH iron sulfur domain 1 (GeneID 55847)
  CISD2; CDGSH iron sulfur domain 2 (GeneID 493856)
  FAF2; Fas associated factor family member 2 (GeneID 23197)
  FKBP8; FKBP prolyl isomerase 8 (GeneID 23770)
  TOMM70; translocase of outer mitochondrial membrane 70 (GeneID 9868)
  HK1; hexokinase 1 (GeneID 3098)
  SQSTM1; sequestosome 1 (GeneID 8878)
  OPTN; optineurin (GeneID 10133)
  CALCOCO2; calcium binding and coiled-coil domain 2 (GeneID 10241)
  TAX1BP1; Tax1 binding protein 1 (GeneID 8887)
  NBR1; NBR1 autophagy cargo receptor (GeneID 4077)
  MAP1LC3A; microtubule associated protein 1 light chain 3 alpha (GeneID 84557)
  MAP1LC3B; microtubule associated protein 1 light chain 3 beta (GeneID 81631)
  MAP1LC3B2; microtubule associated protein 1 light chain 3 beta 2 (GeneID 643246)
  MAP1LC3C; microtubule associated protein 1 light chain 3 gamma (GeneID 440738)

Name of this network: PINK-Parkin-independent ubiquitin-mediated mitophagy
KEGG network element N01756, Homo sapiens
Type: Reference

Network maps
  Mitophagy (nt06536)

Pathways
  Mitophagy - animal (hsa04137)

References
  Wang S et al. The mitophagy pathway and its implications in human diseases. Signal Transduct Target Ther 8:304 (2023) doi:10.1038/s41392-023-01503-7
  Lechado Terradas A et al. Regulation of mitochondrial cargo-selective autophagy by posttranslational modifications. J Biol Chem 297:101339 (2021) doi:10.1016/j.jbc.2021.101339
